MNXR95596: AGPAT1 18 1 20 4

Reaction: (5Z,8Z,11Z,14Z)-eicosatetraenoyl-CoA + Alpha hs 18 1 = Pa hs 18 1 20 4 + CoA
Not balanced or not checked.
Compounds:
- (5Z,8Z,11Z,14Z)-eicosatetraenoyl-CoA (MNXM1104493; chebi:57368), C41H62N7O17P3S, charge -4, SMILES CCCCC/C=C\C/C=C\C/C=C\C/C=C\CCCC(=O)SCCNC(=O)CCNC(=O)[C@H](O)C(C)(C)COP(=O)([O-])OP(=O)([O-])OC[C@H]1O[C@@H](N2C=NC3=C2N=CN=C3N)[C@H](O)[C@@H]1OP(=O)([O-])[O-]
- Alpha hs 18 1 (MNXM147028; biggM:alpha_hs_18_1)
- Pa hs 18 1 20 4 (MNXM147255; biggM:pa_hs_18_1_20_4)
- CoA (MNXM727276; chebi:57287), C21H32N7O16P3S, charge -4, SMILES CC(C)(COP(=O)([O-])OP(=O)([O-])OC[C@H]1O[C@@H](N2C=NC3=C2N=CN=C3N)[C@H](O)[C@@H]1OP(=O)([O-])[O-])[C@@H](O)C(=O)NCCC(=O)NCCS

The same reaction in each source database:
- BiGG AGPAT1_18_1_20_4 (AGPAT1 18 1 20 4): Coenzyme A + Pa hs 18 1 20 4[c] = C20:4-CoA + Alpha hs 18 1[c]
